Regulon: MetJ regulon
Species: Colwellia psychrerythraea 34H
Database: RegPrecise 3
Biological process: Methionine metabolism; Methionine biosynthesis
Effector: S-adenosylmethionine
Regulator family: MetJ
Regulator locus tag: CPS_0454
Regulog: MetJ - Alteromonadales
Regulator type: Transcription factor
Regulation mode: repressor
Size: 14 genes in 9 operons
Method: comparative genomics reconstruction; positions are relative to the first gene's start codon

Regulated operons:
Operon metJ
  Sites: AGATGTTT-(0)-GGACGTCT at -151 (score 6.7); GGACGTCT-(0)-ATAACTCT at -143 (score 6.1); AGACTTCT-(0)-AAACTTCT at -95 (score 6.8)
  metJ (CPS_0454): S-adenosylmethionine-responsive transcriptional repressor MetJ
Operon serA
  Site: AGATATCT-(0)-AGCCATCT at -64 (score 6.7)
  serA (CPS_1544): D-3-phosphoglycerate dehydrogenase (EC 1.1.1.95)
Operon metK
  Site: AGACGTTT-(0)-AGCCGTCT at -100 (score 7.3)
  metK (CPS_1256): S-adenosylmethionine synthetase (EC 2.5.1.6)
Operon metB-metL
  Sites: AGAAGTTT-(0)-AGAAGTCT at -169 (score 6.4); AGAGTTAT-(0)-AGACGTCC at -121 (score 6); AGACGTCC-(0)-AAACATCT at -113 (score 7.2)
  metB (CPS_0455): Cystathionine gamma-synthase (EC 2.5.1.48)
  metL (CPS_0456): Aspartokinase (EC 2.7.2.4) / Homoserine dehydrogenase (EC 1.1.1.3)
Operon metT
  Sites: AGTCATTT-(0)-AGCCATCT at -87 (score 6); AGCCATCT-(0)-AAACATCT at -79 (score 7.5)
  metT (CPS_3465): Methionine transporter MetT, NhaC antiporter family
Operon metA-metH
  Site: AGACGTCT-(0)-ATACGTTT at -92 (score 7.2)
  metA (CPS_1100): Homoserine O-succinyltransferase (EC 2.3.1.46)
  metH (CPS_1101): 5-methyltetrahydrofolate--homocysteine methyltransferase (EC 2.1.1.13)
Operon metR
  Sites: GGACGTCT-(0)-AGACGTTT at -91 (score 7.3); AGACGTTT-(0)-AAATGGTT at -83 (score 6.4)
  metR (CPS_4359): Homocysteine-responsive transcriptional regulator of methionine metabolism, LysR family
Operon btuD-btuC-pduO-btuF
  Site: AGCCATCT-(0)-AAACATCT at -217 (score 7.5)
  btuD (CPS_1166): Vitamin B12 ABC transporter, ATPase component BtuD
  btuC (CPS_1165): Vitamin B12 ABC transporter, permease component BtuC
  pduO (CPS_1164): Cob(I)alamin adenosyltransferase (EC 2.5.1.17)
  btuF (CPS_1163): Vitamin B12 ABC transporter, B12-binding component BtuF
Operon metF-II
  Site: AGCCATCT-(0)-AAACGTCT at -38 (score 7.7)
  metF-II (CPS_0276): 5,10-methylenetetrahydrofolate reductase, non-orthologous isozyme (EC 1.5.1.20)
